Curated chemical-gene interactions, Comparative Toxicogenomics Database
Organism: Gallus gallus

Interactions in context:
- AVD protein binds to the compound (PMID 23603015)

Compound: Biotin (MeSH D001710)
